Organism: Homo sapiens
Category: Metabolite Pathway / Metabolic

Proteins
Canalicular multispecific organic anion transporter 2 (ABCC3, O15438); Solute carrier family 22 member 7 (SLC22A7, Q9Y694); Cytochrome P450 2C19 (CYP2C19, P33261); Cytochrome P450 3A4 (CYP3A4, P08684)

Compounds and other labels in the diagram
3-Hydroxyomeprazole; 5'-O-Desmethyl omeprazole; 5-Hydroxyomeprazole; Flavin Mononucleotide; FMNH2; Formaldehyde; Hydrogen Ion; NAD; NADH; NAD  H+; Omeprazole; Omeprazole sulfone; Oxygen; Water

References
PMID 15901346, PMID 14702039, PMID 14574404, PMID 11950794, PMID 9732415, PMID 10022751, PMID 11181494, PMID 3460094, PMID 3267210

Pathway: Omeprazole Metabolism (SMP0125593)